Compound: Quillaic acid 3-O-beta-D-xylosyl-1,3-(beta-D-galactosyl-1,2)-beta-D-glucuronide
KEGG compound C22654
Also called: Quillaic acid 3-O-beta-D-Xyl-(1->3)-[beta-D-Gal-(1->2)]-beta-D-GlcA

[Properties]
* Formula: C47H72O20
* Exact mass: 956.4617
* Mol weight: 957.06

[Reactions]
* Quillaic acid 3-O-beta-D-galactosyl-1,2-beta-D-glucuronide + UDP-D-xylose <=> Quillaic acid 3-O-beta-D-xylosyl-1,3-(beta-D-galactosyl-1,2)-beta-D-glucuronide + UDP (R13153, EC 2.4.2.-)
* Quillaic acid 3-O-beta-D-xylosyl-1,3-(beta-D-galactosyl-1,2)-beta-D-glucuronide <=> Quillaic acid 3-O-beta-D-xylosyl-1,3-(beta-D-galactosyl-1,2)-beta-D-glucuronide-28-O-beta-D-fucoside (R13155)

[Pathways]
* Biosynthesis of various plant secondary metabolites (map00999)
* Metabolic pathways (map01100)
* Biosynthesis of secondary metabolites (map01110)

[Modules]
* QS-7 biosynthesis, 2,3-epoxysqualene => QS-7 (M00971)

[Cross-references]
* PubChem: 497620013
